MNXR155959: DM tdca3s(c)

Reaction: Taurodeoxycholic acid 3-sulfate [side 1] = Taurodeoxycholic acid 3-sulfate [side 2]
Mass and charge balanced. Transport between compartments.
Compounds:
- Taurodeoxycholic acid 3-sulfate (MNXM1094267; biggM:tdca3s), C26H45NO9S2, charge 0, SMILES C[C@H](CCC(O)=NCCS(=O)(=O)O)[C@H]1CCC2C3CC[C@@H]4C[C@H](OS(=O)(=O)O)CC[C@]4(C)C3C[C@H](O)[C@@]21C

The same reaction in each source database:
- BiGG DM_tdca3s_c (DM tdca3s(c)): Taurodeoxycholic acid 3-sulfate [model boundary] = Taurodeoxycholic acid 3-sulfate [cytosol]
- BiGG EX_tdca3s_e (EX tdca3s(e)): Taurodeoxycholic acid 3-sulfate [model boundary] = Taurodeoxycholic acid 3-sulfate [extracellular]
